Ortholog: cag pathogenicity island protein 11
KEGG ortholog K12096
Symbol: cag11

Pathways
* Epithelial cell signaling in Helicobacter pylori infection (map05120)

Modules
* Helicobacter pylori pathogenicity signature, cagA pathogenicity island (M00564)

Functional classification
* KEGG Orthology (KO) > Brite Hierarchies > Protein families: signaling and cellular processes > Secretion system
* Secretion system > Type IV secretion system > Cag pathogenicity island (PAI) protein

Cross-references
* TC: 3.A.7.12.1

References
* Kutter S et al. Protein subassemblies of the Helicobacter pylori Cag type IV secretion system revealed by localization and interaction studies. J Bacteriol 190:2161-71 (2008) doi:10.1128/JB.01341-07
* Fischer W et al. Systematic mutagenesis of the Helicobacter pylori cag pathogenicity island: essential genes for CagA translocation in host cells and induction of interleukin-8. Mol Microbiol 42:1337-48 (2001) doi:10.1046/j.1365-2958.2001.02714.x
